L-Alanine + 2-Oxo-glutaric acid = Pyruvic acid + L-Glutamic acid ( Glutamic acid and Glutamine metabolism )
Source: INOH, through Pathway Commons. Organism: Homo sapiens.
Genes (2): GPT, GPT2
Small molecules (4): 2-Oxo-glutaric acid; L-alanine; L-glutamic acid; Pyruvic acid
These relations were computed from reaction records, so a cited paper may support only one of the underlying steps. Where INOH names a whole class, such as kinases, every member is listed, tested or not.

Network:
Each of Pyruvic acid, 2-Oxo-glutaric acid, L-glutamic acid is consumed under control of GPT, GPT2.
L-alanine is consumed under control of GPT, GPT2 [PMID 11863375].
Each of Pyruvic acid, L-glutamic acid is used to produce 2-Oxo-glutaric acid, L-alanine.
Each of 2-Oxo-glutaric acid, L-alanine is used to produce L-glutamic acid, Pyruvic acid.
Each of GPT, GPT2 controls production of 2-Oxo-glutaric acid, L-glutamic acid, Pyruvic acid; L-alanine [PMID 11863375].
Pyruvic acid reacts with L-glutamic acid.
2-Oxo-glutaric acid reacts with L-alanine.